Upstream regulatory pathway of CHOP
The C/EBP Homologous Protein (CHOP) Transcription Factor Functions in Endoplasmic Reticulum Stress-Induced Apoptosis and Microbial Infection. Hai Hu, et al. Front Immunol. 2018;9:3083. PMC6328441, F1

Upstream regulatory pathway of CHOP. The three signaling branches of UPR lead to CHOP transcription. Activated PERK phosphorylates eIF2α, which results in the translation of ATF4. Subsequently, ATF4 translocates to the nucleus, which increases the expression of CHOP and ATF3. CHOP and ATF3 then bind to the promoters downstream genes. ATF6 translocates to Golgi apparatus, where it is activated by proteolysis. Activated ATF6 transcriptionally upregulates CHOP expression. Additionally, ATF6 can regulate XBP-1 to activate CHOP. On one hand, the activation of IRE1α processes unspliced XBP1 mRNA to create activated XBP1(s), which enters the nucleus and controls the expression of CHOP. On the other hand, IRE1α activates apoptotic signaling kinase 1 (ASK1), which in turn phosphorylates p38MAPK and JNK to activate CHOP.

Automatic matches of the figure's words to Homo sapiens gene names (unchecked): ATF6, EIF2A, ATF4
